Reaction: 5-[(5-phospho-1-deoxy-D-ribulos-1-ylamino)methylideneamino]-1-(5-phospho-D-ribosyl)imidazole-4-carboxamide (MNXM10287) + L-glutamine (MNXM37) = 5-amino-1-(5-phospho-beta-D-ribosyl)imidazole-4-carboxamide (MNXM1103365) + D-erythro-1-(imidazol-4-yl)glycerol 3-phosphate (MNXM1422) + L-glutamate (MNXM741173)
Not balanced or not checked.
Compounds:
- 5-[(5-phospho-1-deoxy-D-ribulos-1-ylamino)methylideneamino]-1-(5-phospho-D-ribosyl)imidazole-4-carboxamide (MNXM10287; seedM:cpd16791)
- L-glutamine (MNXM37; chebi:58359), C5H10N2O3, charge 0, SMILES NC(=O)CC[C@H]([NH3+])C(=O)[O-]
- 5-amino-1-(5-phospho-beta-D-ribosyl)imidazole-4-carboxamide (MNXM1103365; chebi:58475), C9H13N4O8P, charge -2, SMILES NC(=O)C1=C(N)N([C@@H]2O[C@H](COP(=O)([O-])[O-])[C@@H](O)[C@H]2O)C=N1
- D-erythro-1-(imidazol-4-yl)glycerol 3-phosphate (MNXM1422; chebi:58278), C6H9N2O6P, charge -2, SMILES O=P([O-])([O-])OC[C@@H](O)[C@@H](O)C1=CNC=N1
- L-glutamate (MNXM741173; chebi:29985), C5H8NO4, charge -1, SMILES [NH3+][C@@H](CCC(=O)[O-])C(=O)[O-]

The same reaction in each source database:
- ModelSEED: L-Glutamine + 5-[(5-phospho-1-deoxy-D-ribulos-1-ylamino)methylideneamino]-1-(5-phospho-D-ribosyl)imidazole-4-carboxamide = L-Glutamate + H+ + D-erythro-imidazol-glycerol-phosphate + AICAR

Names: Imidazole glycerol phosphate synthase hisHF; HIS7

Source identifiers: ModelSEED rxn12993
MetaNetX MNXR137267
